Automatic matches of the figure's words to Homo sapiens gene names (unchecked): GAST, PRKAR2A, CACNA1E, PRKACA, PRKAR2B, PRKAR1B, PRKAR1A, PRKACB, PRKACG

Caption: Binding of β2-agonist to β2AR induces a conformational change allowing the α-subunit of the G-protein to dissociate and bind to adenylyl cyclase. Adenylyl cyclase is thus activated and catalyses the formation of cyclic AMP (cAMP) from ATP. cAMP molecules bind to PKA which induces the dissociation of the catalytic and regulatory subunitsfrom each other. Once released, the PKA catalytic subunits phosphorylate and hence activate myriad cellular targets which results in airway smooth muscle relaxation and hence bronchodilation.
Paper: β2-agonists. Charlotte K. Billington, et al. Handb Exp Pharmacol. ;237:23-40. PMC5480238, F1
Pathway figure: B2-agonists
